MNXR187295: reaction in the MetaNetX namespace

Reaction: 2 mercaptoethanol (MNXM1093356) = 2,2'-dithiodiethanol (MNXM14109) + 2 glutathione (MNXM490899)
Not balanced or not checked.
Compounds:
- mercaptoethanol (MNXM1093356; chebi:41218), C2H6OS, charge 0, SMILES OCCS
- 2,2'-dithiodiethanol (MNXM14109; chebi:43136), C4H10O2S2, charge 0, SMILES OCCSSCCO
- glutathione (MNXM490899; chebi:57925), C10H16N3O6S, charge -1, SMILES [NH3+][C@@H](CCC(=O)N[C@@H](CS)C(=O)NCC(=O)[O-])C(=O)[O-]

The same reaction in each source database:
- ModelSEED rxn47153: 2 GSH + 2-hydroxyethyldisulfide = 2 Thioglycol
